MNXR162407: Glucuronidation of pitavastatin in hepatocytes

Reaction: 2 UDP (MNXM1102128) + Pitavastatin-glucuronide (MNXM744866) = 2 UDP-alpha-D-glucuronate (MNXM1104890) + Pitavastatin (MNXM744865)
Mass and charge balanced.

The same reaction in each source database:
- BiGG PTVSTGLUChc (Glucuronidation of pitavastatin in hepatocytes): 2 UDP C9H11N2O12P2 + Pitavastatin-glucuronide = 2 UDP-D-glucuronate + Pitavastatin
